Organism: Escherichia coli O6:K15:H31 (strain 536 / UPEC)

Member: Phosphoglycerol transferase I, gene mdoB (ECP_4690), UniProt Q0T8V3, EC 2.7.8.20
  a phosphatidylglycerol + a membrane-derived-oligosaccharide D-glucose = a 1,2-diacyl-sn-glycerol + a membrane-derived-oligosaccharide 6-(glycerophospho)-D-glucose.
  Location: Cell inner membrane; Multi-pass membrane protein
  Function: Transfers a phosphoglycerol residue from phosphatidylglycerol to the membrane-bound nascent glucan backbones.
  Evidence for the pathway: by sequence model
Member: Glucans biosynthesis protein C, gene mdoC (ECP_1040), UniProt Q0TJ26, EC 2.1.-.-
  Location: Cell membrane; Multi-pass membrane protein
  Function: Necessary for the succinyl substitution of periplasmic glucans. Could catalyze the transfer of succinyl residues from the cytoplasmic side of the membrane to the nascent glucan backbones on the periplasmic side of the membrane.
  Evidence for the pathway: by sequence model
Member: Glucans biosynthesis protein G, gene mdoG (ECP_1041), UniProt Q0TJ25
  Location: Periplasm
  Function: Involved in the biosynthesis of osmoregulated periplasmic glucans (OPGs).
  Evidence for the pathway: by sequence model

Pathway: osmoregulated periplasmic glucan (OPG) biosynthesis (glycan metabolism) in Escherichia coli O6:K15:H31 (strain 536 / UPEC).
